Source: MetaCyc pathway diagram

Processes:
1. 3 malonyl-CoA + benzoyl-CoA + 3 H+ => 2,4,6-trihydroxybenzophenone + 4 coenzyme A + 3 CO2
   catalysed by: benzophenone synthase
2. H+ + 2,4,6-trihydroxybenzophenone + NADPH + O2 => 2,3',4,6-tetrahydroxybenzophenone + H2O + NADP+
   catalysed by: benzophenone-3'-hydroxylase (inhibited by plumbagin, CO)
3. O2 + 2,3',4,6-tetrahydroxybenzophenone + NADPH => NADP+ + 1,3,7-trihydroxyxanthone + 2 H2O
   catalysed by: xanthone synthase (inhibited by plumbagin, CO)
4. NADPH + 1,3,7-trihydroxyxanthone + H+ + O2 => NADP+ + H2O + 1,3,6,7-tetrahydroxyxanthone
   catalysed by: xanthone-6-hydroxylase (inhibited by CO, tetcyclacis, plumbagin)
5. diphosphate + AMP + benzoyl-CoA => coenzyme A + benzoate + ATP
   catalysed by: benzoate-CoA ligase (anaerobic); benzoate-CoA ligase (aerobic); BadA (needs or is activated by Mg2+) (inhibited by benzoyl-CoA); benzoate-CoA ligase; HbaA; 3-hydroxybenzoate-CoA ligase / benzoate-CoA ligase

The pathway described above is: 1,3,6,7-tetrahydroxyxanthone biosynthesis (from benzoyl-CoA)

Identifier: PWY-5001
